Regulation of GF-RTK-RAS-ERK signaling, RasGAP
KEGG network element N01600, Homo sapiens
Type: Reference

[Definition]
RasGAP -| RAS

[Steps]
(1) RasGAP (RASA1, RASA2, RASA3, RASA4, RASAL1) inhibits RAS (HRAS, KRAS, NRAS).

[Genes]
RASA1; RAS p21 protein activator 1 (GeneID 5921)
RASA2; RAS p21 protein activator 2 (GeneID 5922)
RASA3; RAS p21 protein activator 3 (GeneID 22821)
RASA4; RAS p21 protein activator 4 (GeneID 10156)
RASAL1; RAS protein activator like 1 (GeneID 8437)
HRAS; HRas proto-oncogene, GTPase (GeneID 3265)
KRAS; KRAS proto-oncogene, GTPase (GeneID 3845)
NRAS; NRAS proto-oncogene, GTPase (GeneID 4893)

[Network maps]
MAPK signaling (nt06526)

[Pathways]
MAPK signaling pathway (hsa04010)

[References]
Bellazzo A and Collavin L. Cutting the Brakes on Ras-Cytoplasmic GAPs as Targets of Inactivation in Cancer. Cancers (Basel) 12:3066 (2020) doi:10.3390/cancers12103066
Pamonsinlapatham P et al. p120-Ras GTPase activating protein (RasGAP): a multi-interacting protein in downstream signaling. Biochimie 91:320-8 (2009) doi:10.1016/j.biochi.2008.10.010
